Tetrathionate Oxidation

ModelSEED biochemistry holds 1 reactions in this class.

Broader classes: Aerobic Respiration; ; Sulfur Compound Metabolism; Inorganic Nutrient Metabolism; Generation of Precursor Metabolite and Energy; Degradation/Utilization/Assimilation

Reactions placed directly in the class:
RXN-10852.c (rxn21157): H2O + Tetrathionate => Sulfate + H+ + S + H2S2O3